Rpl15: innate immunity interactions
Curated in InnateDB. Organism: Mus musculus.

- Eed interacts with Rpl15 (physical association). coimmunoprecipitation, stem cell, embryo, PMID 24457600; affinity chromatography technology, PMID 24457600